Category: DC precursor
Organism: Homo sapiens
Source: CellTypist, cell type

Members (8):
ANKRD34B, CLEC10A, IRF8, KIAA0087, PCLAF, RNASE2, TRAV24, TRBV10-2